A KEGG ortholog group

## Diseases
Autosomal recessive intellectual developmental disorder (H00768)

## Functional classification
KEGG Orthology (KO) > Brite Hierarchies > Protein families: genetic information processing > Ribosome biogenesis
Ribosome biogenesis > Eukaryotic type > Pre-40S particles > Export and cytoplasmic maturation factors

Name of this ortholog: rRNA N6-adenosine-methyltransferase METTL5
KEGG ortholog K24418
Symbol: METTL5

## Genes in model organisms
Homo sapiens (human): METTL5
Mus musculus (house mouse): Mettl5
Drosophila melanogaster (fruit fly): Mettl5
Caenorhabditis elegans (nematode): metl-5
Arabidopsis thaliana (thale cress): AT4G28830
Rattus norvegicus (rat): Mettl5
Danio rerio (zebrafish): mettl5
Oryza sativa japonica (Japanese rice): 4340217

## References
Richard EM et al. Bi-allelic Variants in METTL5 Cause Autosomal-Recessive Intellectual Disability and Microcephaly. Am J Hum Genet 105:869-878 (2019) doi:10.1016/j.ajhg.2019.09.007
